MNXR134799: reaction in the MetaNetX namespace

Reaction: TRIBOA = DIBOA
Not balanced or not checked.

The same reaction in each source database:
- ModelSEED rxn05133: DIBOA = TRIBOA
